Pabpn1: innate immunity interactions
Curated in InnateDB. Organism: Mus musculus.

Eed physically associates with Pabpn1 (physical association). coimmunoprecipitation, stem cell, embryo, PMID 24457600